Equation: 6-diazo-5-oxo-L-norleucine + acetyl-CoA = N(alpha)-acetyl-6-diazo-5-oxo-L-norleucine + CoA + H(+)
Left side:
- 6-diazo-5-oxo-L-norleucine [6-diazo-5-oxo-L-norleucine zwitterion]: CHEBI:183231; formula C6H9N3O3, charge 0; SMILES [N-]=[N+]=CC(=O)CC[C@H]([NH3+])C(=O)[O-]
- acetyl-CoA [acetyl-CoA(4−)]: CHEBI:57288; formula C23H34N7O17P3S, charge -4; SMILES CC(=O)SCCNC(=O)CCNC(=O)[C@H](O)C(C)(C)COP(=O)([O-])OP(=O)([O-])OC[C@H]1O[C@@H](n2cnc3c(N)ncnc32)[C@H](O)[C@@H]1OP(=O)([O-])[O-]
Right side:
- N(alpha)-acetyl-6-diazo-5-oxo-L-norleucine [Nα-acetyl-6-diazo-5-oxo-L-norleucine(1−)]: CHEBI:183232; formula C8H10N3O4, charge -1; SMILES CC(=O)N[C@@H](CCC(=O)C=[N+]=[N-])C(=O)[O-]
- CoA [coenzyme A(4−)]: CHEBI:57287; formula C21H32N7O16P3S, charge -4; SMILES CC(C)(COP(=O)([O-])OP(=O)([O-])OC[C@H]1O[C@@H](n2cnc3c(N)ncnc32)[C@H](O)[C@@H]1OP(=O)([O-])[O-])[C@@H](O)C(=O)NCCC(=O)NCCS
- H(+) [hydron]: CHEBI:15378; formula H, charge 1; SMILES [H+]
Reaction SMILES (left to right): [N-]=[N+]=CC(=O)CC[C@H]([NH3+])C(=O)[O-].CC(=O)SCCNC(=O)CCNC(=O)[C@H](O)C(C)(C)COP(=O)([O-])OP(=O)([O-])OC[C@H]1O[C@@H](N2C=NC3=C2N=CN=C3N)[C@H](O)[C@@H]1OP(=O)([O-])[O-]>>CC(=O)N[C@@H](CCC(=O)C=[N+]=[N-])C(=O)[O-].CC(C)(COP(=O)([O-])OP(=O)([O-])OC[C@H]1O[C@@H](N2C=NC3=C2N=CN=C3N)[C@H](O)[C@@H]1OP(=O)([O-])[O-])[C@@H](O)C(=O)NCCC(=O)NCCS.[H+]
Status: approved, chemically balanced.

Literature: PMID:33624374

Enzyme classification: EC 2.3.1.307, 6-diazo-5-oxo-L-norleucine N(alpha)-acetyltranferase
Cross-references: MetaCyc RXN-22523
Rhea entry RHEA:69364.
